# ITGA9+ITGB1
Organism: Homo sapiens

Receptors in cell-cell communication lists:
VCAM1 (Vascular cell adhesion protein 1): listed by Baccin 2019 (via LIANA), CellChatDB (via LIANA), CellChatDB v2, OmniPath ligrecextra; VCAM signalling; cell-cell contact; KEGG: hsa04514